Protein translocase subunit SecY (secY, b3300, UniProt P0AGA2)

Organism: Escherichia coli K-12 MG1655
General function: protein transport by the Sec complex
Specific function: The central subunit of the protein translocation channel SecYEG. Consists of two halves formed by TMs 1-5 and 6-10. These two domains form a lateral gate at the front which open onto the bilayer between TMs 2 and 7, and are clamped together by SecE at the back. The channel is closed by both a pore ring composed of hydrophobic SecY resides and a short helix (helix 2A) on the extracellular side of the membrane which forms a plug. The plug probably moves laterally to allow the channel to open. The ring and the pore may move independently. SecY is required to insert newly synthesized SecY into the inner membrane. Overexpression of some hybrid proteins has been thought to jam the protein secretion apparatus resulting in cell death; while this may be true, overexpression also results in FtsH-mediated degradation of SecY.

Gene Ontology
Function: integral component of membrane; integral component of plasma membrane; intracellular; intracellular protein transmembrane transport; intracellular protein transport; plasma membrane; protein targeting; protein transport by the Sec complex